Pathway: polypeptide chain elongation
Organism: Shigella boydii serotype 18 (strain CDC 3083-94 / BS512)

Class: Protein biosynthesis

Member: Elongation factor P, gene efp (SbBS512_E4677), UniProt B2TY23
  Location: Cytoplasm
  Function: Involved in peptide bond synthesis. Alleviates ribosome stalling that occurs when 3 or more consecutive Pro residues or the sequence PPG is present in a protein, possibly by augmenting the peptidyl transferase activity of the ribosome. Modification of Lys-34 is required for alleviation.
  Evidence for the pathway: by sequence model
Member: Elongation factor protein EfpL, gene efpL (SbBS512_E0790), UniProt B2TVS0
  Location: Cytoplasm
  Function: Involved in peptide bond synthesis. Alleviates ribosome stalling at di-proline-containing sequences; in rare cases stalled nascent peptides lacking di-Pro can also be rescued.
  Evidence for the pathway: by sequence model
